# Metizoline hydrochloride (USAN)
KEGG drug D05006
Also called: Ellsyl (TN)

## Properties
Formula: C13H14N2S. HCl
Exact mass: 266.0644
Mol weight: 266.79

## Efficacy
Vasoconstrictor

## Classification
Anatomical Therapeutic Chemical (ATC) classification > R RESPIRATORY SYSTEM > R01 NASAL PREPARATIONS > R01A DECONGESTANTS AND OTHER NASAL PREPARATIONS FOR TOPICAL USE > R01AA Sympathomimetics, plain > R01AA10 Metizoline

## Comment
ATC code: R01AA10

## Cross-references
CAS: 5090-37-9
PubChem: 47206733
LigandBox: D05006
J-GLOBAL: J388.837A
